# C5a-C5a:S2a+*-*+S2a:C1b+O5a-C1b+O5a
KEGG reaction class RC02727 (atom-type changes at the reaction centre, the different atoms and the matched atoms)

[Substrate-product pairs]
  Propanoyl-CoA / Enzyme N6-(S-propyldihydrolipoyl)lysine
  Glutaryl-CoA / [Dihydrolipoyllysine-residue succinyltransferase] S-glutaryldihydrolipoyllysine
  Malonyl-CoA / Malonyl-[acyl-carrier protein]
  Succinyl-CoA / [Dihydrolipoyllysine-residue succinyltransferase] S-succinyldihydrolipoyllysine
  Palmitoyl-CoA / Hexadecanoyl-[acp]
  3-Methylbutanoyl-CoA / [Dihydrolipoyllysine-residue (2-methylpropanoyl)transferase] S-(3-methylbutanoyl)dihydrolipoyllysine

[Reactions]
  Propanoyl-CoA + Enzyme N6-(dihydrolipoyl)lysine <=> CoA + Enzyme N6-(S-propyldihydrolipoyl)lysine (R10998)
  Glutaryl-CoA + Enzyme N6-(dihydrolipoyl)lysine <=> CoA + [Dihydrolipoyllysine-residue succinyltransferase] S-glutaryldihydrolipoyllysine (R02571)
  Malonyl-CoA + Acyl-carrier protein <=> CoA + Malonyl-[acyl-carrier protein] (R01626)
  Succinyl-CoA + Enzyme N6-(dihydrolipoyl)lysine <=> CoA + [Dihydrolipoyllysine-residue succinyltransferase] S-succinyldihydrolipoyllysine (R02570)
  Hexadecanoyl-[acp] + CoA <=> Palmitoyl-CoA + Acyl-carrier protein (R10700)
  3-Methylbutanoyl-CoA + Enzyme N6-(dihydrolipoyl)lysine <=> CoA + [Dihydrolipoyllysine-residue (2-methylpropanoyl)transferase] S-(3-methylbutanoyl)dihydrolipoyllysine (R04097)

[Pathways]
  Citrate cycle (TCA cycle) (rn00020)
  Fatty acid biosynthesis (rn00061)
  Mycolic acid biosynthesis (rn00074)
  Valine, leucine and isoleucine degradation (rn00280)
  Lysine degradation (rn00310)
  Propanoate metabolism (rn00640)
  Lipoic acid metabolism (rn00785)
  Metabolic pathways (rn01100)
  Biosynthesis of secondary metabolites (rn01110)
  Fatty acid metabolism (rn01212)

[Orthologs]
  [acyl-carrier-protein] S-malonyltransferase [EC:2.3.1.39] (K00645)
  2-oxoglutarate dehydrogenase E2 component (dihydrolipoamide succinyltransferase) [EC:2.3.1.61] (K00658)
  fatty acid synthase, animal type [EC:2.3.1.85] (K00665)
  fatty acid synthase subunit beta, fungi type [EC:2.3.1.86] (K00668)
  multifunctional 2-oxoglutarate metabolism enzyme [EC:2.2.1.5 4.1.1.71 1.2.4.2 2.3.1.61] (K01616)
  2-oxoisovalerate dehydrogenase E2 component (dihydrolipoyl transacylase) [EC:2.3.1.168] (K09699)
  fatty acid synthase, bacteria type [EC:2.3.1.-] (K11533)
  malonate decarboxylase epsilon subunit [EC:2.3.1.39] (K13935)
